vps45 (ZFIN:ZDB-GENE-060503-526)
Organism: Danio rerio
Type: Gene Ontology causal activity model

Annotated activities:
- vps45 acts causally upstream of or within regulation of lens fiber cell differentiation [mutant phenotype: PMID 30322969]